Regulon: T-box(Trp) regulon
Species: Lactobacillus sakei subsp. sakei 23K
Database: RegPrecise 3
Biological process: Amino acid metabolism
Effector: Trp-tRNA
Regulator family: RF00230
Regulog: T-box(Trp) - Lactobacillaceae
Regulator type: RNA regulatory element
Size: 1 genes in 1 operons
Method: comparative genomics reconstruction; positions are relative to the first gene's start codon

Regulated operons:
Operon trpS
  Element: AAACAGAGTGAAGGA... at -253 (score 86.2)
  trpS (LSA0327): Tryptophanyl-tRNA synthetase (EC 6.1.1.2) ## type 2
